Reaction: H(+) (MNXM1) + pyruvate (MNXM23) + N(pros)-phospho-L-histidine residue (MNXM726468) = Protein-Histidines (MNXM680853) + phosphoenolpyruvate (MNXM73)
Mass and charge balanced.
Compounds:
- H(+) (MNXM1; mnx:PROTON), H, charge 1, SMILES [H+]
- pyruvate (MNXM23; chebi:15361), C3H3O3, charge -1, SMILES CC(=O)C(=O)[O-]
- N(pros)-phospho-L-histidine residue (MNXM726468; chebi:64837), C6H6N3O4P*2, charge -2, SMILES [*]N[C@@H](CC1=CN=CN1P(=O)([O-])[O-])C([*])=O
- Protein-Histidines (MNXM680853; seedM:cpd27934), C6H8N3O*2, charge 1, SMILES [*][NH2+][C@@H](CC1=CNC=N1)C([*])=O
- phosphoenolpyruvate (MNXM73; chebi:58702), C3H2O6P, charge -3, SMILES C=C(OP(=O)([O-])[O-])C(=O)[O-]

The same reaction in each source database:
- ModelSEED: Phosphoenolpyruvate + Protein-Histidines = Pyruvate + PTSH-PHOSPHORYLATED

Names: phosphoenolpyruvate--protein phosphotransferase
EC numbers: 2.7.3.9 (phosphoenolpyruvate--protein phosphotransferase)
Source identifiers: ModelSEED rxn41956
MetaNetX MNXR184334
